ribonuclease P protein subunit RPP14
KEGG ortholog K14529
Symbol: RPP14
EC: 3.1.26.5

[Functional classification]
* KEGG Orthology (KO) > Brite Hierarchies > Protein families: genetic information processing > Transfer RNA biogenesis
* Enzymes > 3. Hydrolases > 3.1  Acting on ester bonds > 3.1.26  Endoribonucleases producing 5'-phosphomonoesters > 3.1.26.5  ribonuclease P
* Transfer RNA biogenesis > Eukaryotic type > 5'processing factors > Ribonucrease P

[Genes in model organisms]
* Homo sapiens (human): RPP14
* Mus musculus (house mouse): Rpp14
* Drosophila melanogaster (fruit fly): Rpp14b, Rpp14a
* Rattus norvegicus (rat): Rpp14
* Danio rerio (zebrafish): rpp14

[Cross-references]
* GO: 0004526

[References]
* Jarrous N et al. Rpp14 and Rpp29, two protein subunits of human ribonuclease P. RNA 5:153-7 (1999) doi:10.1017/s135583829800185x
